Glycolipid 2-alpha-mannosyltransferase (KRE2, YDR483W, UniProt P27809); also called Alpha-1,2-mannosyltransferase

Organism: Saccharomyces cerevisiae S288C
EC: 2.4.1.-
Location: Golgi apparatus membrane; Single-pass type II membrane protein
General function: Involved in mannosyltransferase activity
Specific function: Required for the attachment of the third mannose residue of O-linked saccharides

Reactions
Beta-1,4-D-Mannosylchitobiosyldiphosphodolichol + Guanosine diphosphate mannose => alpha-D-mannosyl-beta-D-mannosyldiacetylchitobiosyldiphosphodolichol + hydron + Guanosine diphosphate

Pathways
N-Glycan biosynthesis (PW002501); N-Glycan biosynthesis (ec00510)

Metabolites
Guanosine diphosphate mannose; Guanosine diphosphate; alpha-D-mannosyl-beta-D-mannosyldiacetylchitobiosyldiphosphodolichol; hydron; beta-D-mannosyldiacetylchitobiosyldiphosphodolichol

Gene Ontology
Component: cell part; membrane
Function: alpha-1,2-mannosyltransferase activity; glycolipid 2-alpha-mannosyltransferase activity; catalytic activity; transferase activity; transferase activity, transferring glycosyl groups; transferase activity, transferring hexosyl groups; mannosyltransferase activity
Process: protein modification process; protein amino acid glycosylation; metabolic process; macromolecule metabolic process; macromolecule modification

References
PMID 1550992, PMID 1541391, PMID 9169867, PMID 7754710, PMID 14562106